GGTI 2147
Homo sapiens, Comparative Toxicogenomics Database, MeSH C466792

Interactions in context:
- [GGTI 2147 co-treated with L 744832] results in decreased prenylation of KRAS protein (PMID 16156861)
- GGTI 2147 promotes the reaction [L 744832 results in decreased prenylation of NRAS protein] (PMID 16156861)

Effects on cell and tissue processes:
- GGTI 2147 results in decreased cell population proliferation, in B-Lymphocytes, Cell Line, Tumor (PMID 16156861)
- L 744832 promotes the reaction [GGTI 2147 results in decreased cell population proliferation], in B-Lymphocytes, Cell Line, Tumor (PMID 16156861)
- GGTI 2147 results in decreased protein prenylation, in B-Lymphocytes, Cell Line, Tumor (PMID 16156861)
- L 744832 promotes the reaction [GGTI 2147 results in decreased protein prenylation], in B-Lymphocytes, Cell Line, Tumor (PMID 16156861)
